Pathway: tRNA-queuosine biosynthesis
Organism: Chlorobium phaeovibrioides (strain DSM 265 / 1930) (Prosthecochloris vibrioformis (strain DSM 265))

Class: tRNA modification

Member: S-adenosylmethionine:tRNA ribosyltransferase-isomerase, gene queA (Cvib_0597), UniProt A4SDR0, EC 2.4.99.17
  7-aminomethyl-7-carbaguanosine(34) in tRNA + S-adenosyl-L-methionine = epoxyqueuosine(34) in tRNA + adenine + L-methionine + 2 H(+) [RHEA:32155]
  Location: Cytoplasm
  Evidence for the pathway: by sequence model
Member: NADPH-dependent 7-cyano-7-deazaguanine reductase, gene queF (Cvib_1417), UniProt A4SG19, EC 1.7.1.13
  7-aminomethyl-7-carbaguanine + 2 NADP(+) = 7-cyano-7-carbaguanine + 2 NADPH + 3 H(+) [RHEA:13409]
  Location: Cytoplasm
  Function: Catalyzes the NADPH-dependent reduction of 7-cyano-7-deazaguanine (preQ0) to 7-aminomethyl-7-deazaguanine (preQ1).
  Evidence for the pathway: by sequence model
